3,6-Dichlorocatechol + Oxygen <=> 2,5-Dichloro-cis,cis-muconate
KEGG reaction R05409

Equation
3,6-Dichlorocatechol + Oxygen <=> 2,5-Dichloro-cis,cis-muconate

Compounds
  Oxygen (C00007, O2)
  3,6-Dichlorocatechol (C07094, C6H4Cl2O2)
  2,5-Dichloro-cis,cis-muconate (C07095, C6H4Cl2O4)

Substrate-product pairs
  3,6-Dichlorocatechol / 2,5-Dichloro-cis,cis-muconate (RC01366)

Pathways
  Chlorocyclohexane and chlorobenzene degradation (map00361)
  Metabolic pathways (map01100)
  Microbial metabolism in diverse environments (map01120)

Enzymes
  (EC 1.13.11.-)

Orthologs
  chlorocatechol 1,2-dioxygenase (tcbC, tfdC, K15253)

Comment
  chlorocatechol 1,2-dioxygenase

Cross-references
  RHEA: 35058
